# FFAR2, free fatty acid receptor 2 (Homo sapiens)

Lipid-related gene in the LIPID MAPS Proteome Database (LMP003675). Gene ID 2867. UniProt O15552.

Synonyms: FFA2R; GPR43
Map Location: 19q13.1
Summary: This gene encodes a member of the GP40 family of G protein-coupled receptors that are clustered together on chromosome 19. The encoded protein is a receptor for short chain free fatty acids and may be involved in the inflammatory response and in regulating lipid plasma levels. [provided by RefSeq, Apr 2009]
Similarity: Belongs to the G-protein coupled receptor 1 family.
KEGG pathways: cAMP signaling pathway
Reactome pathways: Free fatty acid receptors
GO function: G-protein coupled receptor activity (IEA)
GO process: cellular response to fatty acid (IEA)
GO component: cell projection (IEA); integral component of membrane (IEA)
Domains: G protein-coupled receptor 40-related receptor; G protein-coupled receptor, rhodopsin-like; GPCR, rhodopsin-like, 7TM